Nickel (part 1 of 2)
Rattus norvegicus, Comparative Toxicogenomics Database, MeSH D009532

Nickel results in decreased expression of mRNA:
- Bex3, Dkk1, Dkk3, Dvl1, Fgf1, Fgf17, Fgf18, Fgf2, Fzd4, Fzd6, Fzd9, Klk1b3, Ntf4, Ntrk2, Ntrk3, Wnt1, Wnt10a, Wnt11, Wnt2, Wnt2b, Wnt6, Wnt8a (PMID 19130878)
- Gpx1, Gpx2, Gpx6, Grin2b, Grin2c, Grina, Gsta5, Gstk1, Gstm2, Gstm4, Gstm5, Gsto1, Gsto2, Gstp1, Gstt3, Mgst2, Sod1, Sod2 (PMID 19440498)
- Ache, Chrm1, Chrm4, Chrna10, Chrna2, Chrna3, Chrna4, Chrna7, Chrnb3, Chrnb4, Comt, Slc18a3, Slc6a2 (PMID 18812211)
- Crh, Gal, Npy, Penk, Tac4 (PMID 20682304)
- Htr2a, Htr3b, Slc6a4, Tph1 (PMID 18835401)
- Cyp2a3 (PMID 22198552)

Nickel affects the expression of mRNA:
- Fgf19, Fgf21, Fgf22, Fgfr4, Fzd1, Fzd4, Ngf, Ntrk1, Wnt3a, Wnt4, Wnt9a, Wnt9b (PMID 19130878)
- Gpx3, Gsta5, Gstm3, Gstm4, Gstm6, Mgst3 (PMID 19440498)
- Adrb2, Chga, Chrm2, Gap43, Nefm (PMID 18812211)
- Htr1d, Htr3a, Htr5b (PMID 18835401)

Nickel results in increased expression of mRNA:
- Adra2a, Adra2c, Chgb, Grk2, Slc18a1, Th (PMID 18812211)
- Fzd5, Wnt5a (PMID 19130878)
- Gria1, Grin3b (PMID 19440498)
- Nts, Pomc (PMID 20682304)
- Il6 (PMID 22198552)
- Vegfa (PMID 10751333)

Nickel analog results in increased expression of protein:
- Ccl2, Cxcl10, Hif1a (PMID 22700867)
- Bax, Bid (PMID 27257140)
- Fshb, Lhb (PMID 25407529)

Nickel analog results in increased expression of mRNA:
- Casp3, Casp8, Casp9 (PMID 27257140)
- Ccl2, Cxcl10 (PMID 22700867)

Nickel results in increased activity of protein:
- Lap3, Lct (PMID 16819762)
- Cat (PMID 20021064)

Nickel results in increased expression of protein:
- Bax, Kit (PMID 21417627)

Nickel analog results in decreased expression of protein:
- Bcl2 (PMID 27257140)
- Fshb (PMID 25407529)

Nickel results in decreased activity of protein:
- Cat (PMID 18405891)
- Treh (PMID 16819762)

Nickel analog results in decreased activity of protein:
- Cat (PMID 27257140)

Interactions in context:
- Nickel promotes the reaction [8-azidoadenosine 5'-triphosphate binds to ABCC6 protein] (PMID 12069597)
- Nickel promotes the reaction [beryllium fluoride promotes the reaction [8-azidoadenosine 5'-triphosphate binds to ABCC6 protein]] (PMID 12069597)
- [Zinc co-treated with Copper co-treated with Manganese co-treated with Potassium Dichromate co-treated with Nickel co-treated with Cadmium co-treated with Lead co-treated with Mercury] affects the expression of ALB protein (PMID 30090589)
- [Tungsten co-treated with Nickel co-treated with Cobalt] results in decreased expression of AP2A1 mRNA (PMID 24619124)
- [Tungsten co-treated with Nickel co-treated with Iron] results in decreased expression of AP2A1 mRNA (PMID 24619124)
- [nickel sulfate results in increased abundance of Nickel] which results in decreased expression of ARHGEF9 mRNA (PMID 31734292)
- [nickel sulfate results in increased abundance of Nickel] which results in decreased expression of ATAT1 mRNA (PMID 31734292)
- [nickel sulfate results in increased abundance of Nickel] which results in increased expression of ATF6 mRNA (PMID 31734292)
- Grape Seed Proanthocyanidins inhibits the reaction [Nickel results in increased expression of BAX protein] (PMID 21417627)
- [nickel sulfate results in increased abundance of Nickel] which results in increased expression of BMP2 mRNA (PMID 31734292)
- Nickel inhibits the reaction [CACNA1E protein results in increased transport of Barium] (PMID 10627594)
- Nickel inhibits the reaction [[Colforsin co-treated with 1-Methyl-3-isobutylxanthine] results in increased activity of CACNA1G protein] (PMID 17110049)
- Nickel inhibits the reaction [[Colforsin co-treated with 1-Methyl-3-isobutylxanthine] results in increased activity of CACNA1H protein] (PMID 17110049)
- Nickel inhibits the reaction [[Colforsin co-treated with 1-Methyl-3-isobutylxanthine] results in increased activity of CACNA1I protein] (PMID 17110049)
- [nickel sulfate results in increased abundance of Nickel] which results in increased expression of CACNA1I mRNA (PMID 31734292)
- [Nickel co-treated with Cobalt co-treated with Tungsten] results in decreased expression of CASP1 mRNA (PMID 22198552)
- [Tungsten co-treated with Nickel co-treated with Cobalt] results in decreased activity of CASP3 protein (PMID 20934443)
- [Arsenic co-treated with Cadmium co-treated with Lead co-treated with Mercury co-treated with Chromium co-treated with Nickel co-treated with Manganese co-treated with Iron] results in decreased activity of CAT protein (PMID 17176674)
- caffeic acid inhibits the reaction [Nickel results in decreased activity of CAT protein] (PMID 18405891)
- Fatty Acids, Omega-3 inhibits the reaction [[[nickel chloride results in increased abundance of Nickel] co-treated with [Cadmium Chloride results in increased abundance of Cadmium]] results in decreased activity of CAT protein] (PMID 31639282)
- [[nickel chloride results in increased abundance of Nickel] co-treated with [Cadmium Chloride results in increased abundance of Cadmium]] results in decreased activity of CAT protein (PMID 31639282)
- [nickel chloride results in increased abundance of Nickel] which results in decreased activity of CAT protein (PMID 31639282)
- 2-(2-amino-3-methoxyphenyl)-4H-1-benzopyran-4-one inhibits the reaction [PDGFB protein promotes the reaction [Nickel analog results in increased expression of CCL2 mRNA]] (PMID 22700867)
- 2-(2-amino-3-methoxyphenyl)-4H-1-benzopyran-4-one inhibits the reaction [PDGFB protein promotes the reaction [Nickel analog results in increased expression of CCL2 protein]] (PMID 22700867)
- Acetylcysteine inhibits the reaction [PDGFB protein promotes the reaction [Nickel analog results in increased expression of CCL2 protein]] (PMID 22700867)
- PDGFB protein promotes the reaction [Nickel analog results in increased expression of CCL2 mRNA] (PMID 22700867)
- PDGFB protein promotes the reaction [Nickel analog results in increased expression of CCL2 protein] (PMID 22700867)
- [Nickel co-treated with Cobalt co-treated with Tungsten] results in increased expression of CCL3 mRNA (PMID 22198552)
- [Nickel co-treated with Iron co-treated with Tungsten] results in increased expression of CCL3 mRNA (PMID 22198552)
- [Nickel co-treated with Cobalt co-treated with Tungsten] results in increased expression of CCL4 mRNA (PMID 22198552)
- [nickel sulfate results in increased abundance of Nickel] which results in decreased expression of CD200 mRNA (PMID 31734292)
- [Nickel co-treated with Cobalt co-treated with Tungsten] results in increased expression of CDKN1A mRNA (PMID 22198552)
- [Nickel co-treated with Iron co-treated with Tungsten] results in increased expression of CDKN1A mRNA (PMID 22198552)
- [Nickel co-treated with Iron co-treated with Tungsten] results in decreased expression of CHEK2 mRNA (PMID 22198552)
- [Tungsten co-treated with Nickel co-treated with Cobalt] results in decreased expression of CHRND mRNA (PMID 24619124)
- [Tungsten co-treated with Nickel co-treated with Iron] results in decreased expression of CHRND mRNA (PMID 24619124)
- [nickel sulfate results in increased abundance of Nickel] which results in decreased expression of COL4A4 mRNA (PMID 31734292)
- [Nickel co-treated with Cobalt co-treated with Tungsten] results in increased expression of CSF2 mRNA (PMID 22198552)
- [Nickel co-treated with Iron co-treated with Tungsten] results in increased expression of CSF2 mRNA (PMID 22198552)
- [Nickel co-treated with Cobalt co-treated with Tungsten] results in increased expression of CXCL1 protein (PMID 22198552)
- [Nickel co-treated with Iron co-treated with Tungsten] results in increased expression of CXCL1 protein (PMID 22198552)
- 2-(2-amino-3-methoxyphenyl)-4H-1-benzopyran-4-one inhibits the reaction [PDGFB protein promotes the reaction [Nickel analog results in increased expression of CXCL10 mRNA]] (PMID 22700867)
- 2-(2-amino-3-methoxyphenyl)-4H-1-benzopyran-4-one inhibits the reaction [PDGFB protein promotes the reaction [Nickel analog results in increased expression of CXCL10 protein]] (PMID 22700867)
- PDGFB protein promotes the reaction [Nickel analog results in increased expression of CXCL10 mRNA] (PMID 22700867)
- PDGFB protein promotes the reaction [Nickel analog results in increased expression of CXCL10 protein] (PMID 22700867)
- [Nickel co-treated with Cobalt co-treated with Tungsten] results in increased expression of CXCL2 protein (PMID 22198552)
- [Nickel co-treated with Iron co-treated with Tungsten] results in increased expression of CXCL2 protein (PMID 22198552)
- [nickel sulfate results in increased abundance of Nickel] which results in decreased expression of CYP1B1 mRNA (PMID 31734292)
- [nickel sulfate results in increased abundance of Nickel] which results in decreased expression of CYP27A1 mRNA (PMID 31734292)
- [Nickel co-treated with Cobalt co-treated with Tungsten] results in decreased expression of CYP2A3 mRNA (PMID 22198552)
- [Nickel co-treated with Cobalt co-treated with Tungsten] results in decreased expression of CYP2A3 protein (PMID 22198552)
- [Nickel co-treated with Iron co-treated with Tungsten] results in decreased expression of CYP4A14 mRNA (PMID 22198552)
- [Nickel co-treated with Cobalt co-treated with Tungsten] results in increased expression of DDIT3 mRNA (PMID 22198552)
- [Nickel co-treated with Iron co-treated with Tungsten] results in increased expression of DDIT3 mRNA (PMID 22198552)
- [nickel sulfate results in increased abundance of Nickel] which results in decreased expression of DDX17 mRNA (PMID 31734292)
- [nickel sulfate results in increased abundance of Nickel] which results in decreased expression of DDX39B mRNA (PMID 31734292)
- [Nickel co-treated with Cobalt co-treated with Tungsten] results in decreased expression of E2F1 mRNA (PMID 22198552)
- [Nickel co-treated with Iron co-treated with Tungsten] results in decreased expression of E2F1 mRNA (PMID 22198552)
- [Tungsten co-treated with Nickel co-treated with Cobalt] results in increased expression of EGR1 mRNA (PMID 24619124)
- [Tungsten co-treated with Nickel co-treated with Iron] results in increased expression of EGR1 mRNA (PMID 24619124)
- [nickel sulfate results in increased abundance of Nickel] which results in increased expression of ETS1 mRNA (PMID 31734292)
- [Tungsten co-treated with Nickel co-treated with Cobalt] results in decreased expression of FBXW5 mRNA (PMID 24619124)
- [Tungsten co-treated with Nickel co-treated with Iron] results in decreased expression of FBXW5 mRNA (PMID 24619124)
- [Tungsten co-treated with Nickel co-treated with Cobalt] results in increased expression of FN3K mRNA (PMID 24619124)
- [Tungsten co-treated with Nickel co-treated with Iron] results in increased expression of FN3K mRNA (PMID 24619124)
- [Tungsten co-treated with Nickel co-treated with Cobalt] results in increased expression of FOS mRNA (PMID 24619124)
- [Tungsten co-treated with Nickel co-treated with Iron] results in increased expression of FOS mRNA (PMID 24619124)
- [Tungsten co-treated with Nickel co-treated with Cobalt] results in decreased expression of GALNT2 mRNA (PMID 24619124)
- [Zinc co-treated with Copper co-treated with Manganese co-treated with Potassium Dichromate co-treated with Nickel co-treated with Cadmium co-treated with Lead co-treated with Mercury] affects the expression of GGT1 protein (PMID 30090589)
- Fatty Acids, Omega-3 inhibits the reaction [[[nickel chloride results in increased abundance of Nickel] co-treated with [Cadmium Chloride results in increased abundance of Cadmium]] results in increased activity of GPT protein] (PMID 31639282)
- [[nickel chloride results in increased abundance of Nickel] co-treated with [Cadmium Chloride results in increased abundance of Cadmium]] results in increased activity of GPT protein (PMID 31639282)
- [nickel chloride results in increased abundance of Nickel] which results in increased activity of GPT protein (PMID 31639282)
- [nickel sulfate results in increased abundance of Nickel] which results in decreased expression of GPX4 mRNA (PMID 31734292)
- [Arsenic co-treated with Cadmium co-treated with Lead co-treated with Mercury co-treated with Chromium co-treated with Nickel co-treated with Manganese co-treated with Iron] results in decreased activity of GSR protein (PMID 17176674)
- 2-(2-amino-3-methoxyphenyl)-4H-1-benzopyran-4-one inhibits the reaction [PDGFB protein promotes the reaction [Nickel analog results in increased expression of HIF1A protein]] (PMID 22700867)
- Acetylcysteine inhibits the reaction [Nickel analog results in increased expression of HIF1A protein] (PMID 22700867)
- Acetylcysteine inhibits the reaction [PDGFB protein promotes the reaction [Nickel analog results in increased expression of HIF1A protein]] (PMID 22700867)
- PDGFB protein promotes the reaction [Nickel analog results in increased expression of HIF1A protein] (PMID 22700867)
- [nickel sulfate results in increased abundance of Nickel] which results in decreased expression of HSD17B7 mRNA (PMID 31734292)
- [Nickel co-treated with Cobalt co-treated with Tungsten] results in increased expression of HSPA1A mRNA (PMID 22198552)
- [Nickel co-treated with Iron co-treated with Tungsten] results in increased expression of HSPA1A mRNA (PMID 22198552)
- Nickel inhibits the reaction [lead acetate binds to HSPA5 protein] (PMID 10702365)
- [Nickel co-treated with Iron co-treated with Tungsten] results in increased expression of HSPA8 mRNA (PMID 22198552)
- [Nickel co-treated with Iron co-treated with Tungsten] results in increased expression of HSPB1 mRNA (PMID 22198552)
- [Nickel co-treated with Iron co-treated with Tungsten] results in increased expression of HSPH1 mRNA (PMID 22198552)
- [Nickel co-treated with Cobalt co-treated with Tungsten] results in decreased expression of IL18 mRNA (PMID 22198552)
- Fatty Acids, Omega-3 inhibits the reaction [[[nickel chloride results in increased abundance of Nickel] co-treated with [Cadmium Chloride results in increased abundance of Cadmium]] results in increased expression of IL1B protein] (PMID 31639282)
- [[nickel chloride results in increased abundance of Nickel] co-treated with [Cadmium Chloride results in increased abundance of Cadmium]] results in increased expression of IL1B protein (PMID 31639282)
- [nickel chloride results in increased abundance of Nickel] which results in increased expression of IL1B protein (PMID 31639282)
- [Nickel co-treated with Cobalt co-treated with Tungsten] results in increased expression of IL1B mRNA (PMID 22198552)
- [Nickel co-treated with Cobalt co-treated with Tungsten] results in increased expression of IL1B protein (PMID 22198552)
- [Nickel co-treated with Iron co-treated with Tungsten] results in increased expression of IL1B mRNA (PMID 22198552)
- [Nickel co-treated with Iron co-treated with Tungsten] results in increased expression of IL1B protein (PMID 22198552)
- [Nickel co-treated with Cobalt co-treated with Tungsten] results in increased expression of IL6 mRNA (PMID 22198552)
- [Nickel co-treated with Iron co-treated with Tungsten] results in increased expression of IL6 mRNA (PMID 22198552)
- [Nickel co-treated with INS1 protein] results in increased phosphorylation of INSR protein (PMID 1321133)
- [Nickel co-treated with INS1 protein] results in increased phosphorylation of IRS4 protein (PMID 1321133)
- [nickel sulfate results in increased abundance of Nickel] which results in decreased expression of KIF1B mRNA (PMID 31734292)
- Grape Seed Proanthocyanidins inhibits the reaction [Nickel results in increased expression of KIT protein] (PMID 21417627)
- [nickel sulfate results in increased abundance of Nickel] which results in increased expression of LEPR mRNA (PMID 31734292)
- [Nickel co-treated with Cobalt co-treated with Tungsten] results in increased expression of LTA mRNA (PMID 22198552)
- [Nickel co-treated with Iron co-treated with Tungsten] results in increased expression of LTA mRNA (PMID 22198552)
- 2-(2-amino-3-methoxyphenyl)-4H-1-benzopyran-4-one inhibits the reaction [Nickel analog promotes the reaction [PDGFB protein results in increased phosphorylation of MAPK1 protein]] (PMID 22700867)
- Acetylcysteine inhibits the reaction [Nickel analog promotes the reaction [PDGFB protein results in increased phosphorylation of MAPK1 protein]] (PMID 22700867)
- Nickel analog promotes the reaction [PDGFB protein results in increased phosphorylation of MAPK1 protein] (PMID 22700867)
- [nickel sulfate results in increased abundance of Nickel] which results in decreased expression of MAPK14 mRNA (PMID 31734292)
- 2-(2-amino-3-methoxyphenyl)-4H-1-benzopyran-4-one inhibits the reaction [Nickel analog promotes the reaction [PDGFB protein results in increased phosphorylation of MAPK3 protein]] (PMID 22700867)
- Acetylcysteine inhibits the reaction [Nickel analog promotes the reaction [PDGFB protein results in increased phosphorylation of MAPK3 protein]] (PMID 22700867)
- Nickel analog promotes the reaction [PDGFB protein results in increased phosphorylation of MAPK3 protein] (PMID 22700867)
- [nickel sulfate results in increased abundance of Nickel] which results in decreased expression of MDC1 mRNA (PMID 31734292)
- [nickel sulfate results in increased abundance of Nickel] which results in increased expression of MED12L mRNA (PMID 31734292)
- [Nickel co-treated with Iron co-treated with Tungsten] results in increased expression of MIF mRNA (PMID 22198552)
- [nickel sulfate results in increased abundance of Nickel] which results in decreased expression of MIR125B1 mRNA (PMID 31734292)
- [nickel sulfate results in increased abundance of Nickel] which results in increased expression of MIR130B mRNA (PMID 31734292)
- [nickel sulfate results in increased abundance of Nickel] which results in increased expression of MIR132 mRNA (PMID 31734292)
- [nickel sulfate results in increased abundance of Nickel] which results in increased expression of MIR133B mRNA (PMID 31734292)
- [nickel sulfate results in increased abundance of Nickel] which results in increased expression of MIR139 mRNA (PMID 31734292)
- [nickel sulfate results in increased abundance of Nickel] which results in increased expression of MIR147 mRNA (PMID 31734292)
- [nickel sulfate results in increased abundance of Nickel] which results in increased expression of MIR154 mRNA (PMID 31734292)
- [nickel sulfate results in increased abundance of Nickel] which results in decreased expression of MIR181B1 mRNA (PMID 31734292)
- [nickel sulfate results in increased abundance of Nickel] which results in increased expression of MIR210 mRNA (PMID 31734292)
- [nickel sulfate results in increased abundance of Nickel] which results in increased expression of MIR212 mRNA (PMID 31734292)
- [nickel sulfate results in increased abundance of Nickel] which results in decreased expression of MIR23B mRNA (PMID 31734292)
- [nickel sulfate results in increased abundance of Nickel] which results in decreased expression of MIR27A mRNA (PMID 31734292)
- [nickel sulfate results in increased abundance of Nickel] which results in decreased expression of MIR3074 mRNA (PMID 31734292)
- [nickel sulfate results in increased abundance of Nickel] which results in decreased expression of MIR3120 mRNA (PMID 31734292)
- [nickel sulfate results in increased abundance of Nickel] which results in increased expression of MIR3120 mRNA (PMID 31734292)
- [nickel sulfate results in increased abundance of Nickel] which results in decreased expression of MIR32 mRNA (PMID 31734292)
- [nickel sulfate results in increased abundance of Nickel] which results in increased expression of MIR320A mRNA (PMID 31734292)
- [nickel sulfate results in increased abundance of Nickel] which results in increased expression of MIR322 mRNA (PMID 31734292)
- [nickel sulfate results in increased abundance of Nickel] which results in increased expression of MIR376B mRNA (PMID 31734292)
- [nickel sulfate results in increased abundance of Nickel] which results in increased expression of MIR503 mRNA (PMID 31734292)
- [nickel sulfate results in increased abundance of Nickel] which results in increased expression of MIR708 mRNA (PMID 31734292)
- [nickel sulfate results in increased abundance of Nickel] which results in decreased expression of MIR760 mRNA (PMID 31734292)
- [nickel sulfate results in increased abundance of Nickel] which results in decreased expression of MIRLET7C-1 mRNA (PMID 31734292)
- Fatty Acids, Omega-3 inhibits the reaction [[[nickel chloride results in increased abundance of Nickel] co-treated with [Cadmium Chloride results in increased abundance of Cadmium]] results in increased activity of MPO protein] (PMID 31639282)
- [[nickel chloride results in increased abundance of Nickel] co-treated with [Cadmium Chloride results in increased abundance of Cadmium]] results in increased activity of MPO protein (PMID 31639282)
- [nickel chloride results in increased abundance of Nickel] which results in increased activity of MPO protein (PMID 31639282)
- [Nickel co-treated with Cobalt co-treated with Tungsten] results in increased expression of NFKBIA mRNA (PMID 22198552)
- [Tungsten co-treated with Nickel co-treated with Cobalt] results in increased expression of NMT2 mRNA (PMID 24619124)
- [Tungsten co-treated with Nickel co-treated with Iron] results in increased expression of NMT2 mRNA (PMID 24619124)
- [Nickel co-treated with Cobalt co-treated with Tungsten] results in increased expression of NOS2 mRNA (PMID 22198552)
- [Nickel co-treated with Iron co-treated with Tungsten] results in increased expression of NOS2 mRNA (PMID 22198552)
- [nickel sulfate results in increased abundance of Nickel] which results in decreased expression of NR1H3 mRNA (PMID 31734292)
- [nickel sulfate results in increased abundance of Nickel] which results in increased expression of NUP214 mRNA (PMID 31734292)
- [nickel sulfate results in increased abundance of Nickel] which results in decreased expression of PHF1 mRNA (PMID 31734292)
- [nickel sulfate results in increased abundance of Nickel] which results in decreased expression of PHF12 mRNA (PMID 31734292)
- [Tungsten co-treated with Nickel co-treated with Cobalt] results in increased expression of POLR3E mRNA (PMID 24619124)
- [Tungsten co-treated with Nickel co-treated with Iron] results in increased expression of POLR3E mRNA (PMID 24619124)
- [nickel sulfate results in increased abundance of Nickel] which results in decreased expression of ROBO2 mRNA (PMID 31734292)
- [nickel sulfate results in increased abundance of Nickel] which results in increased expression of SIK1 mRNA (PMID 31734292)
- [nickel sulfate results in increased abundance of Nickel] which results in increased expression of SMURF1 mRNA (PMID 31734292)
- [nickel sulfate results in increased abundance of Nickel] which results in increased expression of SRC mRNA (PMID 31734292)
- [nickel sulfate results in increased abundance of Nickel] which results in decreased expression of STAT5B mRNA (PMID 31734292)
- [nickel sulfate results in increased abundance of Nickel] which results in decreased expression of TAP1 mRNA (PMID 31734292)
- [nickel sulfate results in increased abundance of Nickel] which results in decreased expression of TGFA mRNA (PMID 31734292)
- Fatty Acids, Omega-3 inhibits the reaction [[[nickel chloride results in increased abundance of Nickel] co-treated with [Cadmium Chloride results in increased abundance of Cadmium]] results in increased expression of TNF protein] (PMID 31639282)
